iEK1008: Glycerolipid metabolism
Organism: Mycobacterium tuberculosis H37Rv
2 reactions and 3 genes.

- D-Glyceraldehyde + H2O + NAD+ -> (R)-Glycerate + 2 H+ + NADH in the cytosol. D-Glyceraldehyde dehydrogenase (EC 1.2.1.3), encoded by aldC or Rv0458.
- D-Glyceraldehyde + H+ + NADPH <-> Glycerol + NADP+ in the cytosol. Alcohol dehydrogenase  glycerol  NADP (EC 1.1.1.372, 1.1.1.72, 1.1.1.21, 1.1.1.2), encoded by adhC.

Genes: aldC, Rv0458, adhC